Ortholog: meiosis-specific protein MEI4
KEGG ortholog K26086
Symbol: MEI4

Functional classification:
  KEGG Orthology (KO) > Brite Hierarchies > Protein families: genetic information processing > Chromosome and associated proteins
  Chromosome and associated proteins > Eukaryotic type > Meiosis-specific proteins > DSB formation-related proteins

Genes in model organisms:
  Homo sapiens (human): MEI4
  Mus musculus (house mouse): Mei4
  Rattus norvegicus (rat): Mei4
  Danio rerio (zebrafish): mei4

References:
  Kumar R et al. Functional conservation of Mei4 for meiotic DNA double-strand break formation from yeasts to mice. Genes Dev 24:1266-80 (2010) doi:10.1101/gad.571710
